MNXR113859: (R)-2-hydroxycarboxylate:NADP+ oxidoreductase

Reaction: NADP(+) + a (2R)-2-hydroxycarboxylate = a 2-oxo acid + NADPH
Not balanced or not checked.
Compounds:
- NADP(+) (MNXM5; chebi:58349), C21H25N7O17P3, charge -3, SMILES NC(=O)C1=CC=C[N+]([C@@H]2O[C@H](COP(=O)([O-])OP(=O)([O-])OC[C@H]3O[C@@H](N4C=NC5=C4N=CN=C5N)[C@H](OP(=O)([O-])[O-])[C@@H]3O)[C@@H](O)[C@H]2O)=C1
- a (2R)-2-hydroxycarboxylate (MNXM729443; chebi:58314), C2H2O3*, charge -1, SMILES [*][C@@H](O)C(=O)[O-]
- a 2-oxo acid (named as in the source reaction)
- NADPH (MNXM738702; chebi:57783), C21H26N7O17P3, charge -4, SMILES NC(=O)C1=CN([C@@H]2O[C@H](COP(=O)([O-])OP(=O)([O-])OC[C@H]3O[C@@H](N4C=NC5=C4N=CN=C5N)[C@H](OP(=O)([O-])[O-])[C@@H]3O)[C@@H](O)[C@H]2O)C=CC1
EC numbers: 1.1.1.272 (D-2-hydroxyacid dehydrogenase (NADP(+)))

The same reaction in each source database:
- KEGG R10528 ((R)-2-hydroxycarboxylate:NADP+ oxidoreductase): (R)-2-Hydroxyacid + NADP+ <=> 2-Oxo acid + NADPH + H+
- MetaCyc 1.1.1.272-RXN: a (2R)-2-hydroxyfatty acid + NADP+ <= a 2-oxo carboxylate + NADPH + H+
